Data on one enzyme class from the literature (BRENDA)

Natural substrates and products:
- a 1,2-diacyl-sn-glycerol 3-phosphate + H2O -> a 2-acyl-sn-glycerol 3-phosphate + a fatty acid; Homo sapiens [Tani 2014]

Substrates and products:
- the enzyme hydrolyzes phosphatidic acid 5fold faster than phosphatidylcholine and 3fold faster than phosphatidylinositol; Bos taurus [Higgs 1994]
- 1,2-diarachidonoyl-sn-phosphatidic acid + H2O -> 2-arachidonoyl-sn-phosphatidic acid + arachidonoate (246% activity compared to 1,2-dioleoyl-sn-phosphatidic acid); Bos taurus [Higgs 1996]
- 1,2-dielaidoyl-sn-phosphatidic acid + H2O -> 2-elaidoyl-sn-phosphatidic acid + elaidate (40% activity compared to 1,2-dioleoyl-sn-phosphatidic acid); Bos taurus [Higgs 1996]
- 1,2-dilinolenoyl-sn-phosphatidic acid + H2O -> 2-linolenoyl-sn-phosphatidic acid + linolenate (235% activity compared to 1,2-dioleoyl-sn-phosphatidic acid); Bos taurus [Higgs 1996]
- 1,2-dilinoleoyl-sn-phosphatidic acid + H2O -> 2-linoleoyl-sn-phosphatidic acid + linoleate (214% activity compared to 1,2-dioleoyl-sn-phosphatidic acid); Bos taurus [Higgs 1996]
- 1,2-dioleoyl-3-phosphatidylcholine + H2O -> 2-oleoyl-3-phosphatidylcholine + oleate; Bos taurus [Higgs 1994]
- 1,2-dioleoyl-3-phosphatidylethanolamine + H2O -> 2-oleoyl-3-phosphatidylethanolamine + oleate; Bos taurus [Higgs 1994]
- 1,2-dioleoyl-3-phosphatidylserine + H2O -> 2-oleoyl-3-phosphatidylserine + oleate; Bos taurus [Higgs 1994]
- 1,2-dioleoyl-sn-glycero-3-phospho-(1-rac-glycerol) + H2O -> 2-oleoyl-sn-glycero-3-phospho-(1-rac-glycerol) + oleate; Saccharomyces cerevisiae [Yadav 2016]
- 1,2-dioleoyl-sn-glycero-3-phosphoethanolamine + H2O -> 2-oleoyl-sn-glycero-3-phosphoethanolamine + oleate; Saccharomyces cerevisiae [Yadav 2016]
- 1,2-dioleoyl-sn-phosphatidic acid + H2O -> 2-oleoyl-sn-phosphatidic acid + oleate (100% activity); Bos taurus [Higgs 1996]
- 1,2-dioleoyl-sn-phosphatidylcholine + H2O -> 2-oleoyl-sn-phosphatidylcholine + oleate (5% activity compared to 1-dioleoyl-sn-phosphatidic acid); Bos taurus [Higgs 1996]
- 1,2-dioleoyl-sn-phosphatidylethanolamine + H2O -> 2-oleoyl-sn-phosphatidylethanolamine + oleate (11% activity compared to 1-dioleoyl-sn-phosphatidic acid); Bos taurus [Higgs 1996]
- 1,2-dioleoyl-sn-phosphatidylinositol + H2O -> 2-oleoyl-sn-phosphatidylinositol + oleate (14% activity compared to 1-dioleoyl-sn-phosphatidic acid); Bos taurus [Higgs 1996]
- 1,2-dipetroselinoyl-sn-phosphatidic acid + H2O -> 2-petroselinoyl-sn-phosphatidic acid + petroselinate (21% activity compared to 1-dioleoyl-sn-phosphatidic acid); Bos taurus [Higgs 1996]
- 1-oleyl-2-arachidonoyl-phosphatidylinositol + H2O -> 2-arachidonoyl-lysophosphatidylinositol + oleate; Mus musculus [BRENDA reference 760595]
- 1-palmitoyl-2-arachidonoyl-sn-phosphatdidylcholine + H2O -> 2-arachidonoyl-sn-phosphatidylcholine + palmitate; Bos taurus [Higgs 1996]
- 1-palmitoyl-2-arachidonoyl-sn-phosphatdidylethanolamine + H2O -> 2-arachidonoyl-sn-phosphatidylethanolamine + palmitate; Bos taurus [Higgs 1996]
- 1-palmitoyl-2-oleoyl-sn-glycero-3-phospho-(1-racglycerol) + H2O -> 2-oleoyl-sn-glycero-3-phospho-(1-rac-glycerol) + palmitate; Saccharomyces cerevisiae [Yadav 2016]
- 1-palmitoyl-2-oleoyl-sn-glycero-3-phosphoethanolamine + H2O -> 2-oleoyl-sn-glycero-3-phosphoethanolamine + palmitate; Saccharomyces cerevisiae [Yadav 2016]
- 1-palmitoyl-2-oleoyl-sn-glycerol-3-phosphocholine + H2O -> 2-oleoyl-sn-glycerol-3-phosphocholine + palmitate; Manduca sexta [Arrese 2006]
- 1-palmitoyl-2-oleoyl-sn-glycerol-3-phosphoethanolamine + H2O -> 2-oleoyl-sn-glycerol-3-phosphoethanolamine + palmitate; Manduca sexta [Arrese 2006]
- 1-palmitoyl-2-oleoyl-sn-phosphatidic acid + H2O -> 2-oleoyl-sn-phosphatidic acid + palmitate (24% activity compared to 1-dioleoyl-sn-phosphatidic acid); Bos taurus [Higgs 1996]
- 1-stearoyl-2-arachidonoyl-phosphatidylinositol + H2O -> 2-arachidonoyl-lysophosphatidylinositol + stearate; Homo sapiens [Yamashita 2010]
- 1-stearoyl-2-arachidonoyl-sn-phosphatidic acid + H2O -> 2-arachidonoyl-sn-phosphatidic acid + stearate; Bos taurus [Higgs 1994]
- 1-stearoyl-2-arachidonoyl-sn-phosphatidic acid + H2O -> 2-arachidonoyl-sn-phosphatidic acid + stearate (31% activity compared to 1-dioleoyl-sn-phosphatidic acid); Bos taurus [Higgs 1996]
- 1-stearoyl-2-arachidonoyl-sn-phosphatidylcholine + H2O -> 2-arachidonoyl-sn-phosphatidylcholine + stearate; Bos taurus [Higgs 1994]
- 1-stearoyl-2-arachidonoyl-sn-phosphatidylinositol + H2O -> 2-arachidonoyl-sn-phosphatidylinositol + stearate; Bos taurus [Higgs 1994]
- 1-stearoyl-2-oleoyl-sn-glycero-3-phospho-(1-rac-glycerol) + H2O -> 2-oleoyl-sn-glycero-3-phospho-(1-rac-glycerol) + stearate; Saccharomyces cerevisiae [Yadav 2016]
- 1-stearoyl-2-oleoyl-sn-glycero-3-phosphoethanolamine + H2O -> 2-oleoyl-sn-glycero-3-phosphoethanolamine + stearate; Saccharomyces cerevisiae [Yadav 2016]
- cardiolipin + H2O -> ?; Saccharomyces cerevisiae [Yadav 2016]
- phosphatidylinositol + H2O -> lysophosphatidylinositol + ?; Mus musculus [BRENDA reference 760595]
- phosphatidylserine + H2O -> lyso-phosphatidylserine + ?; Mus musculus [BRENDA reference 760595]
- triolein + H2O -> diolein + oleate; Manduca sexta [Arrese 2006]

Activators (+):
- a nonhydrolyzable sn-1-alkyl-2-oleoyl analogue of phosphatidic acid activates the enzyme 30fold; Bos taurus [Higgs 1996]
- not activated by phosphatidylethanolamine, phosphatidylcholine and free fatty acid; Homo sapiens [Yamashita 2010]
- ionomycin; Homo sapiens [Yamashita 2010]
- lysophosphatidic acid (weak activation); Homo sapiens [Yamashita 2010]
- lysophosphatidylinositol (weak activation); Homo sapiens [Yamashita 2010]
- phosphatidic acid; Homo sapiens [Yamashita 2010]
- phosphatidylserine; Homo sapiens [Yamashita 2010]

Inhibitors (-):
- not inhibited by 7,7-dimethyleicosadienoic acid and bromoenol-lactone; Manduca sexta [Arrese 2006]
- methyl arachidonyl fluorophosphonate; Bos taurus [Higgs 1996]
- methyl arachidonyl flurophosphonate (potent inhibitor); Manduca sexta [Arrese 2006]
- n-butanol; Homo sapiens [Yamashita 2010]

Specific activity:
- 0.00021 µmol/min/mg (supernatant, with 1,2-dioleoyl-sn-phosphatidic acid as substrate, at pH 8.0 and 25°C); Bos taurus [Higgs 1996]
- 2.95 µmol/min/mg (after 14048fold purification, with 1,2-dioleoyl-sn-phosphatidic acid as substrate, at pH 8.0 and 25°C); Bos taurus [Higgs 1996]

Function:
- malfunction (deleterious mutations in the enzyme cause the SPG28 subtype of the neurological disease Hereditary Spastic Paraplegia which is characterized by axonal neuropathy and gait impairments. Enzyme inactivation causes a substantial decrease in polyunsaturated lysophosphatidylinositol lipids and an corresponding increase in phosphatidylinositol lipids); Mus musculus [BRENDA reference 760595]
- malfunction (enzyme downregulation reduces in vitro colon cancer cell viability and increases apoptosis rate, without affecting normal cells); Homo sapiens [Raimondo 2018]
- malfunction (enzyme gene disruption in mice causes sperm malformation due to mitochondrial organization defects); Mus musculus [Baba 2014]
- malfunction (enzyme mutations are responsible for hereditary spastic paraplegia); Homo sapiens [Tani 2014]
- malfunction (enzyme mutations can lead to hereditary spastic paraplegia associated with retinal dystrophy and a pattern of neurodegeneration with brain iron accumulation); Homo sapiens [Dard 2017]
- malfunction (the misregulation of the enzyme gene by Aft1/2 transcription factors alters cardiolipin metabolism and causes mitochondrial dysfunction in the cells); Saccharomyces cerevisiae [Yadav 2016]
- metabolism (the enzyme regulates brain lysophospholipid and phosphatidylinositol content in vivo); Mus musculus [BRENDA reference 760595]
- metabolism (the phospholipase activity of the enzyme is required to allow access of the lipase to triglyceride molecules contained in the core of the lipid droplets); Manduca sexta [Arrese 2006]
- physiological function (the enzyme plays a regulatory role in spermatogenesis or sperm function); Bos taurus [Higgs 1994]
- physiological function (the enzyme regulates mitochondrial dynamics and is involved in the organization of mitochondria during spermiogenesis); Mus musculus [Baba 2014]
- physiological function (the enzyme supports colon cancer cell proliferation and survival); Homo sapiens [Raimondo 2018]

Expression:
- up-regulated (the activity of the enzyme in mature bovine testis is more than 10fold higher than that in newborn calf testis); Bos taurus [Higgs 1994]

Localisation:
- cytosol; Manduca sexta [Arrese 2006]
- intracellular; Homo sapiens [Tani 2014]
- membrane; Homo sapiens [Yamashita 2010]
- mitochondrion; Saccharomyces cerevisiae [Yadav 2016]

Source tissue:
- not expressed in spermatocytes or spermatogonia; Mus musculus [Baba 2014]
- brain; Homo sapiens, Mus musculus, Bos taurus [Dard 2017, BRENDA reference 760595, Higgs 1994]
- brain (high expression); Mus musculus [Baba 2014]
- colorectal cancer cell; Homo sapiens [Raimondo 2018]
- fat body; Manduca sexta [Arrese 2006]
- HCT-116 cell; Homo sapiens [Raimondo 2018]
- liver (weak expression); Mus musculus [Baba 2014]
- lung; Mus musculus [Baba 2014]
- spermatid; Mus musculus [Baba 2014]
- SW-480 cell; Homo sapiens [Raimondo 2018]
- testis; Bos taurus [Higgs 1996, Higgs 1994]
- testis (highest expression); Mus musculus [Baba 2014]
- thymus; Mus musculus [Baba 2014]

Post-translational modification:
- phosphoprotein (the enzyme is phosphorylated in vitro by protein kinase A); Manduca sexta [Arrese 2006]

Variants:
- G499A (the mutant shows reduced activity compared to the wild type enzyme); Saccharomyces cerevisiae [Yadav 2016]
- G503A (the mutant shows reduced activity compared to the wild type enzyme); Saccharomyces cerevisiae [Yadav 2016]
- S501A (inactive); Saccharomyces cerevisiae [Yadav 2016]
- S537A (the mutant shows reduced activity compared to the wild type enzyme); Mus musculus [Baba 2014]

Subunits:
- x * 100000, SDS-PAGE; Homo sapiens [Raimondo 2018]
- x * 120000, FLAG-tagged enzyme, SDS-PAGE; Homo sapiens [Yamashita 2010]
- x * 76000, SDS-PAGE; Manduca sexta [Arrese 2006]
- x * 80000, SDS-PAGE; Saccharomyces cerevisiae [Yadav 2016]
- x * about 100000, SDS-PAGE; Mus musculus [BRENDA reference 760595]
- homotetramer (4 * 110000, SDS-PAGE); Bos taurus [Higgs 1996]

pH optimum:
- 7.5-8.5; Bos taurus [Higgs 1994]

pI:
- 5.86 (isoelectric focusing); Manduca sexta [Arrese 2006]

Cloning:
- expressed in Escherichia coli BL21(DE3) cells; Saccharomyces cerevisiae [Yadav 2016]
- expressed in HEK-293 cells; Homo sapiens [Yamashita 2010]
- expressed in HeLa cells; Mus musculus [Baba 2014]

Purification:
- ammonium sulfate precipitation, SP-Sepharose column chromatography, Mono Q column chromatography, Phenyl-Superose column chromatography, and Superdex 200 gel filtration; Bos taurus [Higgs 1996]
- anti-FLAG-M2 agarose column chromatography; Homo sapiens [Yamashita 2010]
- DEAE Sepharose column chromatography, Q Sepharose column chromatography, hydroxyapatite column chromatography, and phenyl Sepharose column chromatography; Manduca sexta [Arrese 2006]
- Ni-NTA column chromatography; Saccharomyces cerevisiae [Yadav 2016]

Application:
- medicine (the enzyme is a target in colorectal cancer therapy); Homo sapiens [Raimondo 2018]

Enzyme: EC 3.1.1.118: phospholipid sn-1 acylhydrolase.
MetaCyc pathways: 2-arachidonoylglycerol biosynthesis
Protein:
- Saccharomyces cerevisiae, Manduca sexta [Yadav 2016, Arrese 2006]
- DDHD1 (O46606); Bos taurus [Higgs 1996, Higgs 1994]
- Ddhd1 (Q80YA3); Mus musculus [BRENDA reference 760595, Baba 2014]
- DDHD1 (Q8NEL9); Homo sapiens [Dard 2017, Yamashita 2010, Raimondo 2018, Tani 2014]
Names used:
- DDHD domain-containing protein 1; Homo sapiens [Yamashita 2010, Raimondo 2018]
- DDHD domaincontaining lipase 1; Saccharomyces cerevisiae [Yadav 2016]
- DDHD1; Homo sapiens, Mus musculus [Dard 2017, BRENDA reference 760595, Yamashita 2010, Baba 2014, Raimondo 2018, Tani 2014]
- DDL1; Saccharomyces cerevisiae [Yadav 2016]
- iPLA1alpha; Homo sapiens [Tani 2014]
- KIAA0725p; Mus musculus [Baba 2014]
- PA-PLA1; Homo sapiens, Bos taurus, Mus musculus, Saccharomyces cerevisiae, Manduca sexta [Yamashita 2010, Higgs 1996, Baba 2014, Yadav 2016, Raimondo 2018, Arrese 2006, Tani 2014, Higgs 1994]
- phosphatidic acid-preferring phospholipase A1; Mus musculus, Homo sapiens, Bos taurus, Manduca sexta [BRENDA reference 760595, Yamashita 2010, Higgs 1996, Baba 2014, Raimondo 2018, Arrese 2006, Tani 2014, Higgs 1994]
- phospholipase A1; Homo sapiens [Dard 2017]
- PLA1; Homo sapiens [Dard 2017]
- TG-lipase; Manduca sexta [Arrese 2006]
- triglyceride-lipase; Manduca sexta [Arrese 2006]
- Yor022c; Saccharomyces cerevisiae [Yadav 2016]

References:
[Dard 2017] Dard, R.; Meyniel, C.; Touitou, V.; Stevanin, G.; Lamari, F.; Durr, A.; Ewenczyk, C.; Mochel, F. Mutations in DDHD1, encoding a phospholipase A1, is a novel cause of retinopathy and neurodegeneration with brain iron accumulation (2017), Eur. J. Med. Genet., 60, 639-642 .
[BRENDA reference 760595] BRENDA reference 760595 
[Yamashita 2010] Yamashita, A.; Kumazawa, T.; Koga, H.; Suzuki, N.; Oka, S.; Sugiura, T. Generation of lysophosphatidylinositol by DDHD domain containing 1 (DDHD1) Possible involvement of phospholipase D/phosphatidic acid in the activation of DDHD1 (2010), Biochim. Biophys. Acta, 1801, 711-720 .
[Higgs 1996] Higgs, H.N.; Glomset, J.A. Purification and properties of a phosphatidic acid-preferring phospholipase A1 from bovine testis. Examination of the molecular basis of its activation (1996), J. Biol. Chem., 271, 10874-10883 .
[Baba 2014] Baba, T.; Kashiwagi, Y.; Arimitsu, N.; Kogure, T.; Edo, A.; Maruyama, T.; Nakao, K.; Nakanishi, H.; Kinoshita, M.; Frohman, M.A.; Yamamoto, A.; Tani, K. Phosphatidic acid (PA)-preferring phospholipase A1 regulates mitochondrial dynamics (2014), J. Biol. Chem., 289, 11497-11511 .
[Yadav 2016] Yadav, P.K.; Rajasekharan, R. Misregulation of a DDHD domain-containing lipase causes mitochondrial dysfunction in yeast (2016), J. Biol. Chem., 291, 18562-18581 .
[Raimondo 2018] Raimondo, S.; Cristaldi, M.; Fontana, S.; Saieva, L.; Monteleone, F.; Calabrese, G.; Giavaresi, G.; Parenti, R.; Alessandro, R. The phospholipase DDHD1 as a new target in colorectal cancer therapy (2018), J. Exp. Clin. Cancer Res., 37, 82 .
[Arrese 2006] Arrese, E.L.; Patel, R.T.; Soulages, J.L. The main triglyceride-lipase from the insect fat body is an active phospholipase A(1) identification and characterization (2006), J. Lipid Res., 47, 2656-2667 .
[Tani 2014] Tani, K.; Baba, T.; Inoue, H. The structures and functions of intracellular phospholipase A1 family proteins (2014), Phospholipases in Health and Disease (ed. Tappia P.S. and Dhalla N.S.), 10, 87-99 .
[Higgs 1994] Higgs, H.N.; Glomset, J.A. Identification of a phosphatidic acid-preferring phospholipase A1 from bovine brain and testis (1994), Proc. Natl. Acad. Sci. USA, 91, 9574-9578 .